Chorismate biosynthesis in Agathobacter rectalis (strain ATCC 33656 / DSM 3377 / JCM 17463 / KCTC 5835 / VPI 0990) (Eubacterium rectale)

Class: Metabolic intermediate biosynthesis

Sub-pathway: chorismate from D-erythrose 4-phosphate and phosphoenolpyruvate
Step 7 of 7: Chorismate synthase, gene aroC (EUBREC_1882), UniProt C4ZAX1, EC 4.2.3.5
  5-O-(1-carboxyvinyl)-3-phosphoshikimate = chorismate + phosphate [RHEA:21020]
  Cofactors: FMNH2
  Evidence for the pathway: by sequence model
